Adenosylcobalamin biosynthesis in Shigella flexneri

Class: Cofactor biosynthesis

Sub-pathway: adenosylcobalamin from cob(II)yrinate a,c-diamide
Step 7 of 7: Adenosylcobinamide-GDP ribazoletransferase, gene cobS (SF2060), UniProt Q83R13, EC 2.7.8.26
  alpha-ribazole + adenosylcob(III)inamide-GDP = adenosylcob(III)alamin + GMP + H(+) [RHEA:16049]
  alpha-ribazole 5'-phosphate + adenosylcob(III)inamide-GDP = adenosylcob(III)alamin 5'-phosphate + GMP + H(+) [RHEA:23560]
  Cofactors: Mg(2+)
  Location: Cell inner membrane; Multi-pass membrane protein
  Evidence for the pathway: by sequence model

Sub-pathway: precorrin-2 from uroporphyrinogen III
Step 1 of 1: Siroheme synthase, gene cysG (SF3387), UniProt Q83JB3, EC 2.1.1.107, 1.3.1.76, 4.99.1.4
  uroporphyrinogen III + 2 S-adenosyl-L-methionine = precorrin-2 + 2 S-adenosyl-L-homocysteine + H(+) [RHEA:32459]
  precorrin-2 + NAD(+) = sirohydrochlorin + NADH + 2 H(+) [RHEA:15613]
  siroheme + 2 H(+) = sirohydrochlorin + Fe(2+) [RHEA:24360]
  Evidence for the pathway: by sequence model

Sub-pathway: sirohydrochlorin from precorrin-2
Step 1 of 1: Siroheme synthase, gene cysG (SF3387), UniProt Q83JB3, EC 2.1.1.107, 1.3.1.76, 4.99.1.4
  uroporphyrinogen III + 2 S-adenosyl-L-methionine = precorrin-2 + 2 S-adenosyl-L-homocysteine + H(+) [RHEA:32459]
  precorrin-2 + NAD(+) = sirohydrochlorin + NADH + 2 H(+) [RHEA:15613]
  siroheme + 2 H(+) = sirohydrochlorin + Fe(2+) [RHEA:24360]
  Evidence for the pathway: by sequence model
